Candidate Homo sapiens genes, from OCR of the figure and alias matching: FGF2, FGFR1, FRS2

Caption: Schematic of the FGFR signaling pathway. Based on published surface plasmon resonance data, we assume that FGF binds first to HSGAG before it binds to the receptor. The Ras-Raf signaling cascade is reduced to a two-step cascade to increase model identifiability. The model also accounts for negative feedback from pERK to FRS2 and nuclear localization of pERK.
Paper: Deciphering the mechanism behind Fibroblast Growth Factor (FGF) induced biphasic signal-response profiles. Jitendra Kanodia, et al. Cell Commun Signal. 2014;12:34-34. PMC4036111, Figure 3
Pathway figure: Schematic of the FGFR signaling pathway
